GABRR3 (Homo sapiens): relations recorded in Comparative Toxicogenomics Database

GABRR3 is affected by 4,4'-sulfonyldiphenol [PMID 31601247]; benzo[a]pyrene [PMID 27901495]; bisphenol F [PMID 31601247]; fulvestrant [PMID 31601247]; tris(2-butoxyethyl) phosphate [PMID 29024780].